Pathway: dUMP biosynthesis
Organism: Metallosphaera sedula (strain ATCC 51363 / DSM 5348 / JCM 9185 / NBRC 15509 / TH2)

Class: Pyrimidine metabolism

Sub-pathway: dUMP from dCTP (dUTP route)
Step 1 of 2: dCTP deaminase, gene dcd (Msed_0151), UniProt A4YD26, EC 3.5.4.13
  dCTP + H2O + H(+) = dUTP + NH4(+) [RHEA:22680]
  Evidence for the pathway: by sequence model
